salvianolic acid B
Rattus norvegicus, Comparative Toxicogenomics Database, MeSH C076944

Salvianolic acid B results in increased expression of protein:
- Bcl2, Bcl2l1 (PMID 23201927)

Salvianolic acid B results in increased phosphorylation of protein:
- Akt1 (PMID 22545124)

Interactions in context:
- salvianolic acid B inhibits the reaction [PDGFB protein results in increased expression of ACTA2 protein] (PMID 19822164)
- salvianolic acid B inhibits the reaction [Thioacetamide results in increased expression of ACTA2 protein] (PMID 19822164)
- 2-(4-morpholinyl)-8-phenyl-4H-1-benzopyran-4-one inhibits the reaction [salvianolic acid B results in increased phosphorylation of AKT1 protein] (PMID 22545124)
- 2-(4-morpholinyl)-8-phenyl-4H-1-benzopyran-4-one inhibits the reaction [salvianolic acid B inhibits the reaction [Arsenic Trioxide results in increased expression of BAX protein]] (PMID 23201927)
- salvianolic acid B inhibits the reaction [Arsenic Trioxide results in increased expression of BAX protein] (PMID 23201927)
- salvianolic acid B inhibits the reaction [Cisplatin results in increased expression of BAX protein] (PMID 33952797)
- salvianolic acid B inhibits the reaction [Doxorubicin results in increased expression of BAX protein] (PMID 28495616)
- 2-(4-morpholinyl)-8-phenyl-4H-1-benzopyran-4-one inhibits the reaction [salvianolic acid B inhibits the reaction [Arsenic Trioxide results in decreased expression of BCL2 protein]] (PMID 23201927)
- salvianolic acid B inhibits the reaction [Arsenic Trioxide results in decreased expression of BCL2 protein] (PMID 23201927)
- salvianolic acid B inhibits the reaction [Doxorubicin results in decreased expression of BCL2 protein] (PMID 28495616)
- 2-(4-morpholinyl)-8-phenyl-4H-1-benzopyran-4-one inhibits the reaction [salvianolic acid B inhibits the reaction [Arsenic Trioxide results in decreased expression of BCL2L1 protein]] (PMID 23201927)
- salvianolic acid B inhibits the reaction [Arsenic Trioxide results in decreased expression of BCL2L1 protein] (PMID 23201927)
- salvianolic acid B inhibits the reaction [Ethanol results in decreased expression of BCL2L1 protein] (PMID 24769256)
- 2-(4-morpholinyl)-8-phenyl-4H-1-benzopyran-4-one inhibits the reaction [salvianolic acid B inhibits the reaction [Arsenic Trioxide results in increased activity of CASP3 protein]] (PMID 23201927)
- salvianolic acid B inhibits the reaction [Arsenic Trioxide results in increased activity of CASP3 protein] (PMID 23201927)
- salvianolic acid B inhibits the reaction [Doxorubicin results in increased cleavage of CASP3 protein] (PMID 28495616)
- salvianolic acid B inhibits the reaction [Ethanol results in increased cleavage of CASP3 protein] (PMID 24769256)
- salvianolic acid B inhibits the reaction [TGFB1 protein results in increased expression of COL1A2 mRNA] (PMID 19474275)
- salvianolic acid B inhibits the reaction [Ethanol results in increased expression of CRP mRNA] (PMID 27989594)
- salvianolic acid B inhibits the reaction [Ethanol results in increased expression of CRP protein] (PMID 27989594)
- salvianolic acid B inhibits the reaction [PDGFB protein results in increased expression of CYBB protein] (PMID 19822164)
- salvianolic acid B inhibits the reaction [Thioacetamide results in increased expression of CYBB protein] (PMID 19822164)
- salvianolic acid B inhibits the reaction [Ethanol results in increased expression of CYP2E1 protein] (PMID 27989594)
- salvianolic acid B inhibits the reaction [Doxorubicin results in increased expression of DDIT3 protein] (PMID 28495616)
- salvianolic acid B inhibits the reaction [Ethanol results in increased activity of GPT protein] (PMID 27989594)
- salvianolic acid B inhibits the reaction [Ethanol results in increased expression of GPT protein] (PMID 24769256)
- salvianolic acid B inhibits the reaction [Cisplatin results in decreased expression of HMOX1 mRNA] (PMID 33952797)
- salvianolic acid B inhibits the reaction [Doxorubicin results in increased expression of HSPA5 protein] (PMID 28495616)
- salvianolic acid B inhibits the reaction [Thioacetamide results in increased expression of IL1B protein] (PMID 19822164)
- salvianolic acid B inhibits the reaction [Ethanol results in increased expression of IL6 protein] (PMID 24769256, 27989594)
- salvianolic acid B inhibits the reaction [Thioacetamide results in increased expression of IL6 protein] (PMID 19822164)
- salvianolic acid B inhibits the reaction [Ethanol results in increased expression of MLXIPL mRNA] (PMID 27989594)
- salvianolic acid B inhibits the reaction [Ethanol results in increased expression of MLXIPL protein] (PMID 27989594)
- SIRT1 protein affects the reaction [salvianolic acid B inhibits the reaction [Ethanol results in increased expression of MLXIPL protein]] (PMID 27989594)
- salvianolic acid B inhibits the reaction [PDGFB protein results in increased expression of NCF1 protein] (PMID 19822164)
- salvianolic acid B inhibits the reaction [Cisplatin results in decreased expression of NFE2L2 protein] (PMID 33952797)
- salvianolic acid B inhibits the reaction [Thioacetamide results in increased expression of NOS2 protein] (PMID 19822164)
- salvianolic acid B inhibits the reaction [Cisplatin results in decreased expression of NQO1 mRNA] (PMID 33952797)
- salvianolic acid B inhibits the reaction [PDGFB protein results in increased abundance of Hydrogen Peroxide] (PMID 19822164)
- salvianolic acid B inhibits the reaction [Ethanol results in increased acetylation of PPARGC1A protein] (PMID 24769256)
- salvianolic acid B inhibits the reaction [Ethanol results in decreased expression of SIRT1 mRNA] (PMID 24769256)
- salvianolic acid B inhibits the reaction [Ethanol results in decreased expression of SIRT1 protein] (PMID 24769256, 27989594)
- salvianolic acid B inhibits the reaction [Ethanol results in increased expression of SOD2 protein] (PMID 24769256)
- salvianolic acid B inhibits the reaction [Dimethylnitrosamine results in increased expression of TGFB1 protein] (PMID 16009107)
- salvianolic acid B inhibits the reaction [Dimethylnitrosamine results in increased expression of TGFBR1 protein] (PMID 16009107)
- salvianolic acid B inhibits the reaction [Dimethylnitrosamine results in increased expression of TGFBR2 protein] (PMID 16009107)
- salvianolic acid B inhibits the reaction [Lipopolysaccharides results in increased expression of TLR4 mRNA] (PMID 22101700)
- salvianolic acid B inhibits the reaction [Lipopolysaccharides results in increased expression of TLR4 protein] (PMID 22101700)
- salvianolic acid B inhibits the reaction [Ethanol results in increased expression of TNF protein] (PMID 24769256, 27989594)
- salvianolic acid B inhibits the reaction [Lipopolysaccharides results in increased expression of TNF protein] (PMID 22101700)
- salvianolic acid B inhibits the reaction [Thioacetamide results in increased expression of TNF protein] (PMID 19822164)
- salvianolic acid B inhibits the reaction [Ethanol results in increased acetylation of TP53 protein] (PMID 24769256)
- salvianolic acid B inhibits the reaction [Doxorubicin results in increased expression of TRPC3 protein] (PMID 28495616)
- salvianolic acid B inhibits the reaction [Doxorubicin results in increased expression of TRPC6 protein] (PMID 28495616)

Effects on cell and tissue processes:
- salvianolic acid B inhibits the reaction [Doxorubicin results in increased apoptotic process], in Myocytes, Cardiac (PMID 28495616)
- salvianolic acid B inhibits the reaction [Ethanol results in increased apoptotic process], in Liver (PMID 24769256)
- salvianolic acid B inhibits the reaction [Doxorubicin affects calcium ion homeostasis], in Myocytes, Cardiac (PMID 28495616)
- salvianolic acid B inhibits the reaction [Doxorubicin affects cardiac muscle cell contraction], in Myocytes, Cardiac (PMID 28495616)
- salvianolic acid B inhibits the reaction [Ethanol results in increased cholesterol biosynthetic process], in Liver (PMID 27989594)
- salvianolic acid B inhibits the reaction [Ethanol results in increased cholesterol biosynthetic process], in Serum (PMID 27989594)
- salvianolic acid B inhibits the reaction [Doxorubicin results in increased chromatin remodeling], in Heart (PMID 28495616)
- salvianolic acid B inhibits the reaction [Ethanol results in decreased glutathione biosynthetic process], in Liver (PMID 24769256)
- salvianolic acid B inhibits the reaction [Ethanol results in decreased glutathione peroxidase activity], in Liver (PMID 24769256)
- salvianolic acid B inhibits the reaction [Ethanol results in increased L-aspartate:2-oxoglutarate aminotransferase activity], in Serum (PMID 27989594)
- salvianolic acid B inhibits the reaction [Ethanol results in increased leukocyte migration involved in inflammatory response], in Liver (PMID 27989594)
- salvianolic acid B inhibits the reaction [Ethanol results in increased lipid biosynthetic process], in Liver (PMID 27989594)
- salvianolic acid B inhibits the reaction [Cisplatin results in increased lipid oxidation], in Myoblasts, Cardiac, Cell Line (PMID 33952797)
- salvianolic acid B inhibits the reaction [[Cisplatin results in increased lipid oxidation] which results in increased abundance of Malondialdehyde], in Myoblasts, Cardiac, Cell Line (PMID 33952797)
- salvianolic acid B inhibits the reaction [Doxorubicin results in increased necrotic cell death], in Myocytes, Cardiac (PMID 28495616)
- salvianolic acid B inhibits the reaction [Cisplatin results in increased negative regulation of cell population proliferation], in Myoblasts, Cardiac, Cell Line (PMID 33952797)
- salvianolic acid B inhibits the reaction [Cisplatin results in increased negative regulation of superoxide dismutase activity], in Myoblasts, Cardiac, Cell Line (PMID 33952797)
- 2-(4-morpholinyl)-8-phenyl-4H-1-benzopyran-4-one inhibits the reaction [salvianolic acid B inhibits the reaction [Arsenic Trioxide affects positive regulation of apoptotic process]], in Myocardium, Myoblasts, Cell Line (PMID 23201927)
- salvianolic acid B inhibits the reaction [Arsenic Trioxide affects positive regulation of apoptotic process], in Myocardium, Myoblasts, Cell Line (PMID 23201927)
- salvianolic acid B inhibits the reaction [Cisplatin results in increased positive regulation of apoptotic process], in Myoblasts, Cardiac, Cell Line (PMID 33952797)
- salvianolic acid B inhibits the reaction [Arsenic Trioxide affects positive regulation of necrotic cell death], in Myocardium, Myoblasts, Cell Line (PMID 23201927)
- salvianolic acid B affects positive regulation of phosphatidylinositol 3-kinase signaling, in Myocardium, Myoblasts, Cell Line (PMID 23201927)
- salvianolic acid B affects positive regulation of protein kinase B signaling, in Myocardium, Myoblasts, Cell Line (PMID 23201927)
- salvianolic acid B inhibits the reaction [Doxorubicin affects regulation of mitochondrial membrane potential], in Heart Ventricles, Muscle Cells, Mitochondria (PMID 28495616)
- salvianolic acid B inhibits the reaction [Ethanol results in increased triglyceride biosynthetic process], in Serum (PMID 27989594)
- salvianolic acid B inhibits the reaction [Ethanol results in increased triglyceride biosynthetic process], in Liver (PMID 27989594)
- salvianolic acid B inhibits the reaction [Doxorubicin results in increased vacuole organization], in Heart, Cytoplasm (PMID 28495616)
